Chromosome 1q21.1 duplication syndrome
KEGG disease H02604
Category: Chromosomal abnormality

Chromosome region 1q21.1 contains extensive and complex low-copy repeats, and copy number variants are associated with highly variable phenotypes. Individuals with 1q21.1 deletions or duplications exhibit consistent deficits on motor and cognitive functioning and abnormalities in head circumference. Increased prevalence of macrocephaly is observed in the duplication carriers.

## Classification
  Human diseases in ICD-11 classification > 20 Developmental anomalies > Chromosomal anomalies, excluding gene mutations > LD41  Duplications of the autosomes

## Cross-references
  ICD-11: LD41.0
  OMIM: 612474

## References
  Bernier R et al. Clinical phenotype of the recurrent 1q21.1 copy-number variant. Genet Med 18:341-9 (2016) doi:10.1038/gim.2015.78
  Brunetti-Pierri N et al. Recurrent reciprocal 1q21.1 deletions and duplications associated with microcephaly or macrocephaly and developmental and behavioral abnormalities. Nat Genet 40:1466-71 (2008) doi:10.1038/ng.279
  Mefford HC et al. Recurrent rearrangements of chromosome 1q21.1 and variable pediatric phenotypes. N Engl J Med 359:1685-99 (2008) doi:10.1056/NEJMoa0805384
